# Nucleosome, variant H3.1-H2A.2-H2B.1
Organism: Mus musculus
Complex Portal accession: CPX-5712
Assembly: Heterooctamer

Nucleosomes wrap and compact DNA into chromatin, limiting DNA accessibility to the cellular machineries which require DNA as a template. Histones thereby play a central role in transcription regulation, DNA repair, DNA replication and chromosomal stability.

Properties: 1.65 tight superhelical turns of 147 base pairs of DNA are wrapped around a histone octamer to form the nucleosome core. The H3-H4 heterodimers pair to form a tetramer through interactions of a four-helix bundle (alpha2 and alpha3 of H3 from each dimer). The association of this (H3-H4)2 tetramer with DNA is the first step in nucleosome assembly. Each H2A-H2B heterodimer binds to the (H3-H4)2 tetramer via another, homologous, four-helix bundle (alpha2 and alpha3 from both H2B and H4), joining the H2B and H4 histone folds

Gene Ontology: chromatin organization (GO:0006325); nucleosome (GO:0000786)

Components:
- H2ac6 (Histone H2A type 1-C, UniProt C0HKE2), 2 copies
- double-stranded DNA (CHEBI:4705), 1 copy
- H2bc7 (Histone H2B type 1-F/J/L, UniProt P10853), 2 copies
- H4c1 (Histone H4, UniProt P62806), 2 copies
- H3c1 (Histone H3.1, UniProt P68433), 2 copies

Evidence: biological system reconstruction evidence based on orthology evidence used in manual assertion (ECO:0005544)
References: PMID 21812398